# Calcineurin-Calmodulin-AKAP5 complex, beta-R1 variant
Organism: Mus musculus
Complex Portal accession: CPX-1006
Also called: Akap5:Calm1:Ppp3cb:Ppp3r1; Akap5:Calm2:Ppp3cb:Ppp3r1; Akap5:Calm3:Ppp3cb:Ppp3r1; Calcineurin - AKAP79 complex; CN - AKAP5 complex, beta variant; PP2B - AKAP5 complex, beta variant
Assembly: Heterotetramer

Calcium-dependent, calmodulin-stimulated protein phosphatase calcineurin in complex with plasma-membrane anchor protein Akap5. Calcineurin is important for cardiac development and pathophysiology, for nervous-system development and for some of the plastic changes in neurons that are believed to underlie learning and memory. Akap5 recruits calcineurin to the vicinity of L-type Ca2+ channels for their activation by elevated Ca2+ entering the cell. Akap5 balances the opposing effects of calcineurin and protein kinase A (PKA) (P05132) on neuronal voltage-gated L-type Ca2+ channels and coordinates the activities of calcineurin, PKA and PKC on a number of other channels and receptors. Despite its atypical PxIxIT calcineurin-recognition motif that confers stronger binding affinity by calcineurin than other substrates it allows for effective disengagement of calcineurin to couple channel activation with downstream signaling events. The calcineurin-Akap5 complex has been shown to promote NFAT signaling.

Properties: Calcineurin is a heterodimer consisting of calcineurin A (Ppp3cb) and calcineurin B (Ppp3r1) subunits. Binding of Akap5 occurs along beta-strand 14 of calcineurin A subunit.

Gene Ontology: calmodulin-dependent protein phosphatase activity (GO:0033192); cytosol (GO:0005829); ion channel binding (GO:0044325); positive regulation of calcineurin-NFAT signaling cascade (GO:0070886); protein serine/threonine phosphatase complex (GO:0008287); positive regulation of calcium ion import across plasma membrane (GO:1905665); protein serine/threonine phosphatase complex (GO:0008287)

Components:
- iron(3+) (CHEBI:29034), 1 copy
- zinc(2+) (CHEBI:29105), 1 copy
- calcium(2+) (CHEBI:29108), 8 copies
- Akap5 (A-kinase anchor protein 5, UniProt D3YVF0), 1 copy
- Ppp3cb (Serine/threonine-protein phosphatase 2B catalytic subunit beta isoform, UniProt P48453), 1 copy
- UniProt P62204, 1 copy
- Ppp3r1 (Calcineurin subunit B type 1, UniProt Q63810), 1 copy

EC: 3.1.3.16
Rhea reactions: RHEA:20629, RHEA:47004
Evidence: biological system reconstruction evidence based on inference from background scientific knowledge used in manual assertion (ECO:0005547)
References: PMID 11015619